SynGO synapse annotation of Dlg3
Organism: Rattus norvegicus
Type: Gene Ontology causal activity model
Rationale: Fig. 2: "SAP102 has a larger mobile fraction than PSD-95 in spines" FRAP analysis of GFP-SAP102 and GFP-PSD-95 in spines of cultured hippocampal neurons. 58.1±8.0% and 22.4±3.7% of total GFP-SAP97 in spines was present in the slow and rapid mobile fractions, respectively (24.4±4.0% and 11.7±3.6% for GFP-PSD-95 in the respective fractions). "The total mobile fractions of GFP-SAP102 and GFP-PSD-95 were 80.5±10.2 and 36.2±9.3%, respectively." "SH3/GK domains are required for SAP102 enrichment and stabilization in spines (Fig. 3-4)." "SAP102 lacks the N-terminal cysteine palmitoylation sites, which mediate the synaptic clustering of PSD-95 (supplemental Fig. 3A,B)." Spine enrichment of GFP-SAP102ΔSH3GK was significantly decreased compared to GFP-SAP102. SAP102-PDZ mutants that are unable to bind to group 1 PDZ ligands showed similar spine targeting as GFP-SAP102. FRAP analysis showed GFP-SAP102ΔSH3GK recovered significantly faster than GFP-SAP102 (Fig. 4D,E) and did not detect a slow mobile fraction. "the movement of GFP-SAP102ΔSH3GK in spines is likely due to free diffusion, suggesting that SH3/GK domains are necessary for SAP102 stabilization in spines." SAP102-PDZ mutants had similar recovery patterns as GFP-SAP102 (Fig. 4E),"suggesting that single PDZ mutation does not influence the turnover rate of SAP102 in spines." Fig 5: "SAP102 mobility depends on actin dynamics" FRAP of GFP-SAP102 and GFP-PSD-95 in the presence of the actin stabilizer, jasplakinolide (induces actin polymerization, blocks actin turnover in spines, Fig. 5D). Jasplakinolide treatment increased the immobile and decreased the slow mobile fractions of GFP-SAP102 in spines compared to DMSO controls (Fig. 5E,G). Actin stabilization had no significant effect on the mobility of spine GFP-PSD-95. FIg. 6: "SAP102 and PSD-95 are independently regulated in spines." Overexpression of SAP102 or PSD-95 had no effect on endogenous levels of PSD-95 or SAP102, respectively, in spines (supplemental Fig. 4). Acute blockade of glutamate receptor activity (APV, DNQX) significantly decreased the mobile fraction of spine GFP-SAP102 compared to control treated cells. Actin turnover and the mobility of spine GFP-PSD-95 were unaffected spines (Fig. 6, supplemental Fig. 5-6). Treatment with APV alone inhibited the half recovery time of GFP-SAP102 (supplemental Fig.6A). Conclusion: "Our results suggest that SAP102 and PSD-95 play different roles in the trafficking and organization of glutamate receptors at the synapse, and, therefore, have distinct roles in synaptic plasticity." FRAP analysis: The recovery of fluorescence in spines over 20min was divided into three components: the immobile, the slow mobile, and the rapid mobile fractions. The mobile fraction (sum of slow and rapid mobile fractions) was the total fluorescence recovered in 20 min. "The slow mobile components were defined by FRAP curves, which matched one-phase exponential equations from 10 s to minutes." 1/3/2018 Pim - The participation of SAP102; Synapse-associated protein 102 in the postsynaptic scaffolding complex is also proposed by the authors: "Glutamate receptors are clustered at the postsynaptic membrane of excitatory synapses through interactions with a submembranous scaffolding complex known as the post synaptic density (PSD). This complex is made up of a number of interacting proteins with prominent members being the PSD-95 family of membrane associated guanylate kinases (MAGUKs), which include PSD-95, PSD-93, SAP102, and SAP97. The MAGUKs interact directly with NMDA receptors (Kornau et al., 1995; Muller et al., 1996) and indirectly with AMPA receptors through transmembrane AMPA receptor regulatory proteins (TARPs) (Nicoll et al., 2006)". Experimental description: From "Materials and Methods" Immunogold. Postembedding immunogold labeling was based on established methods (Petralia and Wenthold, 1999; Petralia et al., 2003, 2005; Yi et al., 2007). Briefly, rats were perfused with... DNA constructs. GFP-SAP102 and GFP-actin were described previously (Rzadzinska et al., 2004; Sans et al., 2005). GFP-PSD-95 and GFP-C3,5S-PSD-95 were gifts...GFP-SAP102ΔSH3GK,GFP-SAP102ΔSH3, and GFP-SAP102ΔGK were generated by mutating Y483 to a stop codon (TAT to TAG), deleting the regions between A526 and V585, and mutating E589 to a stop codon (GAG to TAG), respectively. GFP-SAP102PDZ1FH encompassed the mutation 161 F-->H, GFP-SAP102PDZ2FH had 256 F-->H, and GFP-SAP102PDZ3FH had 416 F-->H. Each of the three mutants abolishes the PDZ binding between a PDZ domain and the C-terminal carboxylate group of group1 PDZ ligands (Doyle et al., 1996; Regalado et al., 2006). Immunofluorescence microscopy....Hippocampal neurons were cultured on coverslips from E18 fetal rat hippocampus (Sans et al., 2001).... FRAP. Hippocampal neurons were cultured on poly-L-lysine-coated glass-bottom dishes (MatTek) at E18 and then transfected on 16-18 DIV..... Figure legend Fig. 1D: "Immunogold labeling of SAP102 and PSD-95 in spines from CA1 stratum radiatum of the 37-d-old rat hippocampus..."
Gene products: Dlg3

Annotated activities:
1. structural constituent of postsynaptic density, enabled by Dlg3 [PMID 20357126]
   occurs in: glutamatergic synapse (part of hippocampal formation) [PMID 20357126]